One subsystem of Swainston2016 - Reconstruction of human metabolic network (Recon 2.2) (BioModels MODEL1603150001), a genome-scale metabolic model of Homo sapiens: 14 reactions and 4 genes.

1. 3-(4-hydroxyphenyl-)lactate formation, EC 1.1.1.222, 1.1.1.237
   H+ + NADH(2-) + 3-(4-hydroxyphenyl)pyruvate => NAD(1-) + 3-(4-hydroxyphenyl)lactate  (mitochondrion)
   Evidence: PMID 11583838, 12232327
   Note: IT reaction involved in formation of 4-hydroxybenzoate from tyrosine.

2. 4-hydroxycinnamate formation, EC 4.2.1.-
   3-(4-hydroxyphenyl)lactate => H2O + trans-4-coumarate  (mitochondrion)
   Evidence: PMID 11583838, 12232327
   Note: IT reaction involved in formation of 4-hydroxybenzoate from tyrosine.

3. p-coumaroyl-CoA formation, EC 6.2.1.12
   coenzyme A(4-) + ATP(4-) + trans-4-coumarate => 4-coumaroyl-CoA(4-) + AMP(2-) + diphosphate(3-)  (mitochondrion)
   Evidence: PMID 11583838, 12232327
   Note: IT reaction involved in formation of 4-hydroxybenzoate from tyrosine. (EC 6.2.1.12) .

4. 4-hydroxybenzoyl-CoA formation
   H2O + coenzyme A(4-) + NAD(1-) + 4-coumaroyl-CoA(4-) => H+ + NADH(2-) + 4-hydroxybenoyl-CoA + acetyl-CoA(4-)  (mitochondrion)
   Evidence: PMID 11583838, 12232327
   Note: IT reaction involved in formation of 4-hydroxybenzoate from tyrosine.

5. 4-hydroxybenzoate formation, EC 3.1.2.23
   H2O + 4-hydroxybenoyl-CoA => H+ + coenzyme A(4-) + 4-hydroxybenzoate  (mitochondrion)
   Evidence: PMID 11583838, 12232327
   Note: IT reaction involved in formation of 4-hydroxybenzoate from tyrosine.

6. Hydroxybenzoate Decaprenyltransferase, EC 2.5.1.39
   4-hydroxybenzoate + all trans Decaprenyl diphosphate => 4-hydroxy-3-all-trans-decaprenylbenzoic acid + diphosphate(3-)  (mitochondrion)
   Genes: COQ2 [HGNC:25223]
   Evidence: PMID 15153069, 1965190, 7380842
   Note: Used to make Ubiquinone-10 EC 2.5.1.- IT

7. Hydroxylation of 3-Decaprenyl-4-hydroxybenzoate (NADH)
   H+ + dioxygen + NADH(2-) + 4-hydroxy-3-all-trans-decaprenylbenzoic acid => H2O + NAD(1-) + 3-decaprenyl-4,5-dihydroxybenzoic acid  (mitochondrion)
   Evidence: PMID 11051212
   Note: Used to make Ubiquinone-10 enzyme has not been identified yet. IT

8. dihydroxydecaprenylbenzoate methyltransferase, EC 2.1.1.114
   3-decaprenyl-4,5-dihydroxybenzoic acid + S-adenosyl-L-methionine => H+ + S-adenosyl-L-homocysteine + 3-decaprenyl-4-hydroxy-5-methoxybenzoic acid  (mitochondrion)
   Genes: COQ3 [HGNC:18175]
   Evidence: PMID 10777520, 1965190, 7380842
   Note: Used to make Ubiquinone-10 EC 2.1.1.114 IT

9. 3-Decaprenyl-4-hydroxy-5-methoxybenzoate  decarboxylation, EC 4.1.1
   H+ + 3-decaprenyl-4-hydroxy-5-methoxybenzoic acid => CO2 + 2-decaprenyl-6-methoxyphenol  (mitochondrion)
   Evidence: PMID 11051212, 7380842
   Note: enzyme has not been identified yet IT

10. Ubiquinone biosynthesis monooxgenase COQ6
   dioxygen + 2-decaprenyl-6-methoxyphenol => H2O + 2-decaprenyl-6-methoxy-1,4-benzoquinone  (mitochondrion)
   Genes: COQ6 [HGNC:20233]
   Evidence: PMID 11051212, 1965190, 7380842
   Note: _1.13.12.- IT

11. Ubiquinone biosynthesis methyltransferase COQ5
   S-adenosyl-L-methionine + 2-decaprenyl-6-methoxy-1,4-benzoquinone => H+ + S-adenosyl-L-homocysteine + 2-decaprenyl-6-methoxy-3-methyl-1,4-benzoquinone  (mitochondrion)
   Evidence: PMID 10777520, 1965190, 7380842

12. Ubiquinone biosynthesis COQ7
   H+ + NADPH(4-) + dioxygen + 2-decaprenyl-6-methoxy-3-methyl-1,4-benzoquinone => H2O + NADP(3-) + 2-decaprenyl-5-hydroxy-6-methoxy-3-methyl-1,4-benzoquinone  (mitochondrion)
   Genes: COQ7 [HGNC:2244]
   Evidence: PMID 11051212, 1965190, 7380842
   Note: _1.14.13.- IT

13. methyltransferase COQ3
   S-adenosyl-L-methionine + 2-decaprenyl-5-hydroxy-6-methoxy-3-methyl-1,4-benzoquinone => H+ + S-adenosyl-L-homocysteine + coenzyme Q10  (mitochondrion)
   Genes: COQ3 [HGNC:18175]
   Evidence: PMID 10777520, 11051212, 1965190, 7380842
   Note: _2.1.1.114 IT

14. Hydroxylation of 3-Decaprenyl-4-hydroxybenzoate (NADPH)
   H+ + NADPH(4-) + dioxygen + 4-hydroxy-3-all-trans-decaprenylbenzoic acid => H2O + NADP(3-) + 3-decaprenyl-4,5-dihydroxybenzoic acid  (mitochondrion)
   Evidence: PMID 11051212
   Note: Used to make Ubiquinone-10 enzyme has not been identified yet. IT

Subsystem: Ubiquinone synthesis